CPX-537 Scer
Organism: Saccharomyces cerevisiae S288C
Type: Gene Ontology causal activity model
Gene products: CPX-537

Other statements:
- CPX-537 (located in cytoplasm) [PMID 10625697]
- CPX-537 (located in nucleus) [PMID 10625697]